methyl isocyanate
Homo sapiens, Comparative Toxicogenomics Database, MeSH C008461

Methyl isocyanate affects the expression of protein:
- CCNE1, CDK2, CDKN1A, TP53 (PMID 19513903)

Methyl isocyanate results in increased expression of protein:
- IFNG, IL10, IL2, IL4 (PMID 19295137)

Methyl isocyanate results in decreased activity of protein:
- MGMT (PMID 14685775)
